Text mining of the figure suggests these Homo sapiens genes: HADH, AA2, AN

Caption: Pathway analysis of selected metabolites. mIMCD3 krab shANKS3 cells were represented in red. Luci-i controls were depicted in green. Shaded areas indicate the standard deviation at each time point. (A) Tryptophan-Niacin-NAD pathway analysis. Precursors of NAD+ were found to be significantly upregulated whereas reduced levels of NAD+ and NADP+ were detected. For Trp both GC-MS and LC-MS/MS data was shown. (B) Time series analysis of branched-chain amino acids detected by LC-MS/MS. Upon Anks3 depletion all three BCAAs were found at diminished concentrations. 2-keto-3-methylvaleric acid, a degradation product of isoleucine, was found to be upregulated. (C) All six unmodified nucleosides were found at lower concentrations after tet treatment. However corresponding bases were not significantly affected. Interestingly, modified nucleosides such as 6-methyladenosine and 5-methyluridine were found to be significantly upregulated.
Paper: Metabolic Phenotyping of Anks3 Depletion in mIMCD-3 cells - a Putative Nephronophthisis Candidate. Manuel Schlimpert, et al. Sci Rep. 2018;8:9022. PMC5998149, F5
Pathway figure: Pathway analysis of selected metabolites
